EC 3.1.3.26: 4-phytase (BRENDA) (part 10 of 14)

pH optimum:
- 10-10.4 (hydrolysis of p-nitrophenyl phosphate); Rattus norvegicus [Yang 1991]
- 11.5 (and a second higher pH-optimum at pH 5.0); Aspergillus niger [Casey 2003]
- 2; uncultured bacterium [Tan 2015]
- 2 (a high concentration of sodium chloride shifts the pH optimum to 2.0 from 5.5); Escherichia coli [Ullah 2008a]
- 2-2.5; Aspergillus niger [Vats 2005]
- 2.2 (strain NRRL 3135, an a second optimum at pH 5.0-5.5); Aspergillus niger [Vohra 2003]
- 2.5; Aspergillus niger, Enterobacter sp. ACSS [Weaver 2007, Ullah 2008b, Chanderman 2016]
- 2.5 (recombinant enzyme); uncultured bacterium [Tan 2016]
- 2.5 (shows a bihump two-pH-optima profile at pH 5.5 and 2.5); Aspergillus niger [Kim 2006]
- 3; Penicillium caseoicolum [Vohra 2003]
- 3.5 (assay at); Escherichia coli [Kim 2008]
- 3.5 (mutant G73D); Escherichia coli [Fu 2011]
- 3.5 (recombinant enzyme. The enzyme may be a 3-phytase, EC 3.1.3.8, or a 6-phytase, EC 3.1.3.26. The product of the hydrolysis of myo-inositol hexakisphosphate i.e. myo-inositol 1,2,3,4,5-pentakisphosphate or myo-inositol 1,3,4,5,6-pentakisphosphate has not been identified); Escherichia coli [Lee 2005]
- 4; Citrobacter braakii, Wickerhamomyces anomalus, Clavispora lusitaniae, Penicillium simplicissimum [Kim 2003, Vohra 2003, Tseng 2000]
- 4 (4-nitrophenyl phosphate as substrate); Aspergillus fumigatus [Ullah 2000]
- 4 (and a second lower optimum at pH 2.5, reaction with 4-nitrophenyl phosphate, native and recombinant enzyme); Aspergillus ficuum [Ullah 2003b]
- 4 (mutants G73E and G73T); Escherichia coli [Fu 2011]
- 4 (optimum pH between 4.0-4.5); Debaryomyces castellii [Ragon 2008]
- 4 (reaction with 4-nitrophenyl phosphate); Aspergillus fumigatus [Ullah 2000]
- 4-4.5; Peniophora lycii, Cyberlindnera rhodanensis, Hafnia alvei, Yersinia kristensenii [Lassen 2001, Vohra 2003, Ariza 2013]
- 4-5; Klebsiella aerogenes, Schwanniomyces occidentalis, Hanseniaspora valbyensis, Lachancea thermotolerans [Vohra 2003]
- 4-5.5; Scheffersomyces spartinae [Vohra 2003]
- 4.2; Oryza sativa [Nayini 1986]
- 4.3-4.6; Oryza sativa [Yoshida 1975]
- 4.4; Lactobacillus amylovorus [Vohra 2003]
- 4.5; Escherichia coli, Candida tropicalis, Rhizopus microsporus var. oligosporus, Blastobotrys adeninivorans, [Candida] intermedia, Aspergillus terreus, Yersinia intermedia, Citrobacter amalonaticus, Triticum aestivum, Hordeum vulgare, Yersinia rohdei, Yersinia pestis, Cyberlindnera fabianii, Burkholderia sp. a13(2014), Penicillium oxalicum [Vohra 2003, Jermutus 2001, Huang 2006, Elkhalil 2007, Luo 2007, Dionisio 2007, Huang 2008, Watanabe 2009, Graminho 2015, Lee 2015]
- 4.5 (Q27T mutant enzyme, 4-nitrophenyl phosphate as substrate); Aspergillus fumigatus [Tomschy 2002]
- 4.5 (assay at); Peniophora lycii, Yersinia rohdei, Yersinia kristensenii [Correia 2008, Niu 2017]
- 4.5 (enzyme expressed from synthetic gene encoding Peniophora lycii phytase and expressed in methylotrophic yeast Pichia pastoris); Peniophora lycii [Xiong 2006]
- 4.5 (hydrolysis of myo-inositol hexakisphosphate); Escherichia coli [Greiner 1993]
- 4.5 (wild-type enzyme and mutants G73S, G73L, and G73Y); Escherichia coli [Fu 2011]
- 4.5-4.8; Glycine max [Gibson 1988]
- 4.5-5; Glycine max [Hegeman 2001]
- 4.5-5 (isoenzyme I); Brassica napus [Kim 1987]
- 4.5-5.2; Klebsiella aerogenes [Vohra 2003]
- 4.7; Aspergillus carbonarius [Vohra 2003]
- 4.7 (acid phytase); Rattus norvegicus [Ramakrishnan 1979]
- 4.8; Glycine max, Zea mays [Sutardy; Buckle 1986, Laboure 1993]
- 4.8 (phytase IA, and IB); Cucurbita maxima [Goel 1979b]
- 4.8-4.9; Glycine max [Nayini 1986]
- 5; Prunus armeniaca, Avena sativa, Vicia faba, Aspergillus ficuum, Rhizopus microsporus var. oligosporus, Corylus avellana, Kodamaea ohmeri, Thermothelomyces heterothallicus, Pectobacterium wasabiae, Rhodotorula mucilaginosa, Penicillium chrysogenum, Loigolactobacillus coryniformis [Nayini 1986, Greiner 1999, Eskin 1987, Ullah 2000, Casey 2004, Andriotis 2003, Li 2008, Singh 2008, Shao 2008, Yu 2015, Ribeiro Correa 2015, Demir 2018]
- 5 (Y27T/K68A mutant enzyme, 4-nitrophenyl phosphate as substrate, mutant enzyme Q27T/K68A with phytate as substrate); Aspergillus fumigatus [Tomschy 2002]
- 5 (and a second lower pH-optimum at pH 11.5); Aspergillus niger [Casey 2003]
- 5 (and a second optimum at pH 2.5); Aspergillus ficuum [Ullah 2000]
- 5 (assay at); Papiliotrema laurentii, Oryza sativa Japonica Group [Pavlova 2008, Dionisio 2011]
- 5 (enzyme from PII fraction); Hordeum vulgare [Sung 2005]
- 5 (isoenzyme II); Brassica napus [Kim 1987]
- 5 (mutant G73R); Escherichia coli [Fu 2011]
- 5 (myo-inositol hexakisphosphate as substrate); Aspergillus fumigatus [Ullah 2000]
- 5 (phytase LP11, LP12 and LP2); Lupinus albus [Greiner 2002]
- 5 (reaction with phytate); Aspergillus fumigatus [Ullah 2000]
- 5 (reaction with phytate, native and recombinant enzyme); Aspergillus ficuum [Ullah 2003b]
- 5 (recombinant His-tagged enzyme); Prevotella ruminicola [Mootapally 2016]
- 5 (recombinant enzyme); Aspergillus ficuum [Ullah 2002]
- 5 (strain 92); Aspergillus niger [Vohra 2003]
- 5 (wild-type enzyme); Escherichia coli [Fakhravar 2018]
- 5-5.1; Zea mays [Hubel 1996]
- 5-5.5; Trametes pubescens [Lassen 2001]
- 5-5.5 (native enzyme); Aspergillus ficuum [Ullah 2002]
- 5-5.5 (strain NRRL 3135, an a second optimum at pH 2.2); Aspergillus niger [Vohra 2003]
- 5-6; Agrocybe pediades, Ceriporia sp., Neurospora sp., Klebsiella oxytoca [Lassen 2001, Vohra 2003]
- 5.2; Phaseolus vulgaris, Hordeum vulgare, Brassica sp. [Nayini 1986, Houde 1990]
- 5.2 (phytase 1 and 2); Brassica rapa subsp. oleifera [Mahajan 1997]
- 5.2 (phytase IC and ID); Cucurbita maxima [Goel 1979b]
- 5.3; Phaseolus vulgaris [Lolas 1977]
- 5.5; Prunus armeniaca, Pseudomonas sp., Pseudomonas syringae, Aspergillus japonicus, Aspergillus niger, Escherichia coli, Penicillium oxalicum, Hordeum vulgare [Nayini 1986, Vohra 2003, Cho 2003, Promdonkoy 2009, Ullah 2008a, Kim 2015, Holme 2017]
- 5.5 (Y27T/K68A mutant enzyme, phytate as substrate, mutant enzyme Q27T with phytate as substrate); Aspergillus fumigatus [Tomschy 2002]
- 5.5 (and a second lower optimum (60% of the activity at pH 5.5) at pH 2.5 for NRRL 3135 phytase. Specific activity for the T213 phytase is 3fold lower than for the NRRL 3135 phytase); Aspergillus niger [Tomschy 2000a]
- 5.5 (assay at); Phaseolus vulgaris, Aspergillus niger, Escherichia coli, Bacillus subtilis, Bifidobacterium pseudocatenulatum, Bifidobacterium longum subsp. infantis, Pediococcus pentosaceus [Oomah 2008, Ullah 2008a, Farhat 2008, Garcia-Mantrana 2016, Cizeikiene 2015]
- 5.5 (at 30°C and at 55°C); Triticum aestivum [Leenhardt 2005]
- 5.5 (phytase II); Cucurbita maxima [Goel 1979b]
- 5.5 (recombinant enzyme); Shigella sp. CD2 [Pal Roy 2016]
- 5.5 (shows a bihump two-pH-optima profile at pH 5.5 and 2.5); Aspergillus niger [Kim 2006]
- 5.5-6; Ceriporia sp. [Lassen 2001]
- 5.6; Aspergillus carneus [Vohra 2003]
- 6; Secale cereale, Triticum aestivum [Greiner 1998, Bohn 2007]
- 6 (and a second lower optimum at pH 4.0, reaction with phytate); Aspergillus fumigatus [Rodriguez 2000]
- 6 (broad); Bacillus subtilis, Bacillus licheniformis [Tye 2002]
- 6 (enzyme from PI fraction); Hordeum vulgare [Sung 2005]
- 6 (mutant S392F enzyme); Escherichia coli [Fakhravar 2018]
- 6-9.5 (in presence of 10 mM CaCl2); Bacillus sp. (in: Bacteria) [Choi 2001]
- 6.5; Gallus gallus, Bifidobacterium animalis, Priestia aryabhattai [Nayini 1986, Oh 2007, Pal Roy 2017]
- 6.5 (Q27T mutant enzyme, phytate as substrate); Aspergillus fumigatus [Tomschy 2002]
- 6.5-8.5 (without Ca2+); Bacillus sp. (in: Bacteria) [Choi 2001]
- 7; Bacillus subtilis, Bacillus sp. (in: Bacteria) [Vohra 2003, Rao 2008]
- 7-7.5; Rattus norvegicus, Enterobacter sp. [Bitar 1972, Vohra 2003]
- 7.2; Gallus gallus [Nayini 1986]
- 7.2 (assay at); Brevundimonas sp. Gc-2-c [Huang 2009]
- 7.4; Homo sapiens [Nayini 1986, Bitar 1972]
- 7.5; Vigna radiata var. radiata, Oryctolagus cuniculus, Bacillus subtilis [Nayini 1986, Mandal 1972, Cooper 1983, Farhat 2008]
- 7.5-8 (hydrolysis of myo-inositol hexakisphosphate); Rattus norvegicus [Yang 1991]
- 8; Lilium longiflorum, Typha latifolia, Rattus norvegicus [Scott 1986, Hara 1985, Baldi 1988, Cooper 1983]
- 8 (alkaline phytase); Rattus norvegicus [Ramakrishnan 1979]
- 8.3; Gallus gallus [Bitar 1972]
- 8.6; Bos taurus [Nayini 1986, Bitar 1972]
- 9; Cavia porcellus, Mesocricetus auratus [Cooper 1983]

pH range:
- 1-10 (activity range, profile overview); Prevotella ruminicola [Mootapally 2016]
- 1-4.5 (activity range, profile overview); uncultured bacterium [Tan 2015]
- 1-5 (activity range of wild-type and mutant enzyme, profile overview); uncultured bacterium [Tan 2016]
- 1.5-3 (pH 1.5: about 50% of maximal activity, pH 3.0: about 55% of maximal activity. The enzyme may be a 3-phytase, EC 3.1.3.8, or a 6-phytase, EC 3.1.3.26. The product of the hydrolysis of myo-inositol hexakisphosphate i.e. myo-inositol 1,2,3,4,5-pentakisphosphate or myo-inositol 1,3,4,5,6-pentakisphosphate has not been identified); Aspergillus niger [Vats 2005]
- 1.8-6 (pH 1.8: about 45% of maximal activity, pH 6.0: about 45% of maximal activity); Rhizopus microsporus var. oligosporus [Casey 2004]
- 2-12 (pH 2.0: about 45% of maximal activity, 12.0: about 25% of maximal activity); Aspergillus niger [Casey 2003]
- 2-4.5; Yersinia rohdei, Yersinia pestis [Huang 2008]
- 2-5.5; Papiliotrema laurentii [Pavlova 2008]
- 2-5.5 (pH 2.0: about 70% of maximal activity, pH 5.5: 40-50% of maximal activity enzyme, recombinant enzyme from different expression systems. The enzyme may be a 3-phytase, EC 3.1.3.8, or a 6-phytase, EC 3.1.3.26. The product of the hydrolysis of myo-inositol hexakisphosphate i.e. myo-inositol 1,2,3,4,5-pentakisphosphate or myo-inositol 1,3,4,5,6-pentakisphosphate has not been identified); Escherichia coli [Lee 2005]
- 2-6 (above 70% of maximum activity over pH 2.5-5.5); Yersinia intermedia [Huang 2006]
- 2-6 (activity range); Enterobacter sp. ACSS [Chanderman 2016]
- 2-6 (maximal activity at pH 5.0 followed by pH 2.0 (73% of maximal activity), no activity at pH 7.0-8.0); Penicillium chrysogenum [Ribeiro Correa 2015]
- 2.5-5 (pH 2.5: about 45% of maximal activity, pH 5.0: about 20% of maximal activity, reaction with 4-nitrophenyl phosphate, recombinant enzyme); Aspergillus ficuum [Ullah 2003b]
- 2.5-5 (pH 2.5: about 60% of maximal activity, pH 5.0: optimum, pH 6.0: no activity, reaction with phytate, recombinant enzyme); Aspergillus ficuum [Ullah 2003b]
- 2.5-5.5 (about 50% of maximal activity at pH 2.5 and pH 5.5); Citrobacter braakii [Kim 2003]
- 2.5-6 (pH 2.5: about 35% of maximal activity, pH 6.0: about 25% of maximal activity, recombinant enzyme); Aspergillus ficuum [Ullah 2002]
- 2.5-7 (enzymatic activity disappears at pH above 7.0 and below 2.5); Serratia plymuthica [Shedova 2008]
- 2.5-7.5 (inactive below pH 2.5 and above pH 7.5); Avena sativa [Greiner 1999]
- 2.5-8.5 (activity range, profile overview, over 50% of activity at pH 3.5-6.5); Shigella sp. CD2 [Pal Roy 2016]
- 3-5.5 (optimum pH 5.0, over 80% of maximal activity at pH 3.0-5.5, dramatical loss of activity above pH 5.5); Rhodotorula mucilaginosa [Yu 2015]
- 3-5.7 (pH 3.0: about 30% of maximal activity, pH 5.7: about 70% of maximal activity, hydrolysis of myo-inositol hexakisphosphate); Escherichia coli [Greiner 1993]
- 3-6 (inactive below pH 3.0 and above pH 6.0); Secale cereale [Greiner 1998]
- 3-6.5 (activity range, profile overview); Burkholderia sp. a13(2014) [Graminho 2015]
- 3-7 (activity range, profile overview. Over 70% of maximal activity at pH 4.5-6.5); Penicillium oxalicum [Kim 2015]
- 3-8 (enzyme is virtually inactive below pH 3.0 and above pH 8.0, phytase LP11, LP12 and LP2); Lupinus albus [Greiner 2002]
- 3.2-5.4 (over 70% of the maximum activity within this pH range); Penicillium oxalicum [Lee 2015]
- 3.5-5 (pH 3.5: about 40% of maximal activity, pH 5.5: about 75% of maximal activity); Glycine max [Gibson 1988]
- 3.5-5.5 (pH 3.5: about 65% of maximal activity, pH 5.5: about 60% of maximal activity, Y27T/K68A mutant enzyme, 4-nitrophenyl phosphate as substrate); Aspergillus fumigatus [Tomschy 2002]
- 3.5-5.5 (pH 3.5: about 75% of maximal activity, pH 5.5: about 45% of maximal activity, Q27T mutant enzyme, 4-nitrophenyl phosphate as substrate); Aspergillus fumigatus [Tomschy 2002]
- 3.5-5.5 (pH 3.5: about 90% of maximal activity, pH 5.5: about 70% of maximal activity); Oryza sativa [Yoshida 1975]
- 3.5-6 (pH 3.5: about 50% of maximal activity, pH 6.0: about 40% of maximal activity, enzyme expressed from synthetic gene encoding Peniophora lycii phytase and expressed in methylotrophic yeast Pichia pastoris); Peniophora lycii [Xiong 2006]
- 3.5-6.5 (50% of maximal activity at pH 3.5 and pH 6.5); Corylus avellana [Andriotis 2003]
- 3.5-7 (pH 3.5: about 35% of maximal activity, pH 7.0: about 70% of maximal activity, reaction with phytate); Aspergillus fumigatus [Rodriguez 2000]
- 3.5-9.5 (activity range, profile overview); Priestia aryabhattai [Pal Roy 2017]
- 3.8-5.8 (pH 3.8: about 55% of maximal activity, pH 5.8: about 70% of maximal activity); Glycine max [Hegeman 2001]
- 4-5 (optimal activity); Serratia plymuthica [Shedova 2008]
- 4-5 (pH 3.0: nearly no activity, pH 4.0: optimum, pH 5.0: about 60% of maximal activity, pH 6.0: about 10% of maximal activity, reaction with 4-nitrophenyl phosphate); Aspergillus fumigatus [Ullah 2000]
- 4-5.5; Selenomonas ruminantium [Vohra 2003]
- 4-5.7 (pH 4.0: about 65% of maximal activity, pH 5.7: about 75% of maximal activity); Zea mays [Laboure 1993]
- 4-6 (pH 3.0: no activity, pH 4.0: optimum, pH 5.0: about 60% of maximal activity, pH 6.0: about 10% of maximal activity, 4-nitrophenyl phosphate as substrate); Aspergillus fumigatus [Ullah 2000]
- 4-6 (pH 4.0: about 35% of maximal activity, pH 6.0: about 50% of maximal activity, myo-inositol hexakisphosphate as substrate); Aspergillus fumigatus [Ullah 2000]
- 4-6 (pH 4.0: about 40% of maximal activity, pH 6.0: about 50% of maximal activity, reaction with phytate); Aspergillus fumigatus [Ullah 2000]
- 4-7 (pH 4.0: about 50% of maximal activity, pH 7.0: about 45% of maximal activity, Y27T/K68A mutant enzyme, phytate as substrate); Aspergillus fumigatus [Tomschy 2002]
- 4-7.5 (pH 4.0: about 45% of maximal activity, pH 7.5: about 45% of maximal activitry, Q27T mutant enzyme, phytate as substrate); Aspergillus fumigatus [Tomschy 2002]
- 4.2-5.3 (pH 4.2: about 70% of maximal activity, pH 5.3: about 50% of maximal activity); Glycine max [Sutardy; Buckle 1986]
- 4.2-6.5 (pH 4.2: about 80% of maximal activity, pH 6.5: about 70% of maximal activity); Pseudomonas syringae [Cho 2003]
- 4.5-5.5; Escherichia coli [Elkhalil 2007]
- 4.5-6 (pH 4.5: about 45% of maximal activity, pH 6.0: about 60% of maximal activity); Phaseolus vulgaris [Lolas 1977]
- 4.7-6.5 (at 55°C, about 90% of maximal activity at pH 6.5 and pH 6.6, at 30°C about 80% of maximal activity); Triticum aestivum [Leenhardt 2005]
- 5-10 (pH 5.0: about 50% of maximal activity, pH 10.0: about 80% of maximal activity, presence of 10 mM CaCl2); Bacillus sp. (in: Bacteria) [Choi 2001]
- 5-8; Bacillus sp. (in: Bacteria) [Rao 2008]
- 6-6.5; Bacillus subtilis [Fu 2008]
- 6-8; Bacillus subtilis [Farhat 2008]
- 6-8 (pH 6.0: about 20% of maximal activity, pH 8.0: maximal activity); Typha latifolia [Hara 1985]
- 6-9 (about 40% of maximal activity at pH 6.0 and 9.0, hydrolysis of myo-inositol hexakisphosphate); Rattus norvegicus [Yang 1991]
- 6.5-8.5 (without 10 mM CaCl2); Bacillus sp. (in: Bacteria) [Fu 2008]
- 6.5-9.5 (with 10 mM CaCl2); Bacillus sp. (in: Bacteria) [Fu 2008]
- 7-7.5; Bacillus subtilis [Fu 2008]
- 7-8; Sporolactobacillus laevolacticus [Fu 2008]
- 9-11 (pH 9.0: about 50% of maximal activity, pH 11.0: about 25% of maximal activity, hydrolysis of p-nitrophenyl phosphate); Rattus norvegicus [Yang 1991]

References:
[Nayini 1986] Nayini, N.R.; Markakis, P. Phytic acid (1986), Phytic Acid, Chemistry and Applications (Graf, E. , ed. ), , 101-118.
[Hubel 1996] Hubel, F.; Beck, E. Maize root phytase. Purification, characterization, and localization of enzyme activity and its putative substrate (1996), Plant Physiol., 112, 1429-1436.
[Greiner 1998] Greiner, R.; Konietzny, U.; Jany, K.D. Purification and properties of a phytase from rye (1998), J. Food Biochem., 22, 143-161.
[Greiner 1999] Greiner, R.; Alminger, M.L. Purification and characterization of a phytate-degrading enzyme from germinated oat (Avena sativa) (1999), J. Sci. Food Agric., 79, 1453-1460.
[Greiner 1993] Greiner, R.; Konietzny, U.; Jany, K.D. Purification and characterization of two phytases from Escherichia coli (1993), Arch. Biochem. Biophys., 303, 107-113.
[Houde 1990] Houde, R.L.; Alli, I.; Kermasha, S. Purification and characterization of Canola seed (Brassica sp.) phytase (1990), J. Food Biochem., 14, 331-351.
[Gibson 1988] Gibson, D.M.; Ullah, A.H.J. Purification and characterization of phytase from cotyledons of germinating soybean seeds (1988), Arch. Biochem. Biophys., 260, 503-513.
[Goel 1979b] Goel, M.; Sharma, C.B. Multiple forms of phytases in germinating cotyledons of Cucurbita maxima (1979), Phytochemistry, 18, 1939-1942.
[Sutardy; Buckle 1986] Sutardy; Buckle, K.A. The characteristics of soybean phytase (1986), J. Food Biochem., 10, 197-216.
[Eskin 1987] Eskin, N.A.M.; Johnson, S. Isolation and partial purification of phytase from Vicia faba minor (1987), Food Chem., 26, 149-155.
[Kim 1987] Kim, H.; Eskin, N.A.M. Canola phytase: Isolation and characterization (1987), J. Food Sci., 52, 1353-1354.
[Scott 1986] Scott, J.J.; Loewus, F.A. A calcium-activated phytase from pollen of Lilium longiflorum (1986), Plant Physiol., 82, 333-335.
[Hara 1985] Hara, A.; Ebina, S.; Kondo, A.; Funaguma, T. A new type of phytase from pollen of Typha latifolia L. (1985), Agric. Biol. Chem., 49, 3539-3544.
[Lolas 1977] Lolas, G.M.; Markakis, P. The phytase of navy beans (Phaseolus aureus) (1977), J. Food Sci., 42, 1094-1097.
[Yoshida 1975] Yoshida, T.; Tanaka, K.; Kasai, Z. Phytase activity associated with isolated aleurone particles of rice grains (1975), Agric. Biol. Chem., 39, 289-290.
[Mandal 1972] Mandal, N.C.; Burman, S.; Biswas, B.B. Isolation, purification and characterization of phytase from germinating mung beans (1972), Phytochemistry, 11, 495-502.
[Mahajan 1997] Mahajan, A.; Dua, S. Nonchemical approach for reducing antinutritional factors in rapeseed (Brassica campestris var. Toria) and characterization of enzyme phytase (1997), J. Agric. Food Chem., 45, 2504-2508.
[Laboure 1993] Laboure, A.M.; Gagnon, J.; Lescure, A.M. Purification and characterization of a phytase (myo-inositol-hexakisphosphate phosphohydrolase) accumulated in maize (Zea mays) seedlings during germination (1993), Biochem. J., 295, 413-419.
[Baldi 1988] Baldi, B.G.; Scott, J.J.; Everard, J.D.; Loewus, F.A. Localization of constitutive phytases in lily pollen and properties of the pH 8 form (1988), Plant Sci., 56, 137-147.
[Yang 1991] Yang, W.J.; Matsuda, Y.; Sano, S.I.; Masutani, H.; Nakagawa, H. Purification and characterization of phytase from rat intestinal mucosa (1991), Biochim. Biophys. Acta, 1075, 75-82.
[Bitar 1972] Bitar, K.; Reinhold, J.G. Phytase and alkaline phosphatase activities in intestinal mucosae of rat, chicken, calf, and man (1972), Biochim. Biophys. Acta, 268, 442-452.
[Ramakrishnan 1979] Ramakrishnan, C.V.; Bhandari, S.D. Differential developmental pattern of acid and alkaline phytase and phosphatase activities in rat intestine (1979), Experientia, 35, 994-995.
[Cooper 1983] Cooper, J.R.; Gowing, H.S. Mammalian small intestinal phytase (EC 3.1.3.8) (1983), Br. J. Nutr., 50, 673-678.
[Rodriguez 2000] Rodriguez, E.; Mullaney, E.J.; Lei, X.G. Expression of the Aspergillus fumigatus phytase gene in Pichia pastoris and characterization of the recombinant enzyme (2000), Biochem. Biophys. Res. Commun., 268, 373-378.
[Lassen 2001] Lassen, S.F.; Breinholt, J.; Ostergaard, P.R.; Brugger, R.; Bischoff, A.; Wyss, M.; Fuglsang, C.C. Expression, gene cloning, and characterization of five novel phytases from four basidiomycete fungi: Peniophora lycii, Agrocybe pediades, a Ceriporia sp., and Trametes pubescens (2001), Appl. Environ. Microbiol., 67, 4701-4707.
[Tomschy 2002] Tomschy, A.; Brugger, R.; Lehmann, M.; Svendsen, A.; Vogel, K.; Kostrewa, D.; Lassen, S.F.; Burger, D.; Kronenberger, A.; van Loon, A.P.; Pasamontes, L.; Wyss, M. Engineering of phytase for improved activity at low pH (2002), Appl. Environ. Microbiol., 68, 1907-1913.
[Tye 2002] Tye, A.J.; Siu, F.K.Y.; Leung, T.Y.C.; Lim, B.L. Molecular cloning and the biochemical characterization of two novel phytases from B. subtilis 168 and B. licheniformis (2002), Appl. Microbiol. Biotechnol., 59, 190-197.
[Ullah 2000] Ullah, A.H.; Sethumadhavan, K.; Lei, X.G.; Mullaney, E.J. Biochemical characterization of cloned Aspergillus fumigatus phytase (phyA) (2000), Biochem. Biophys. Res. Commun., 275, 279-285.
[Ullah 2002] Ullah, A.H.; Sethumadhavan, K.; Mullaney, E.J.; Ziegelhoffer, T.; Austin-Phillips, S. Cloned and expressed fungal phyA gene in alfalfa produces a stable phytase (2002), Biochem. Biophys. Res. Commun., 290, 1343-1348.
[Ullah 2003b] Ullah, A.H.; Sethumadhavan, K.; Mullaney, E.J.; Ziegelhoffer, T.; Austin-Phillips, S. Fungal phyA gene expressed in potato leaves produces active and stable phytase (2003), Biochem. Biophys. Res. Commun., 306, 603-609.
[Casey 2003] Casey, A.; Walsh, G. Purification and characterization of extracellular phytase from Aspergillus niger ATCC 9142 (2003), Bioresour. Technol., 86, 183-188.
[Kim 2003] Kim, H.W.; Kim, Y.O.; Lee, J.H.; Kim, K.K.; Kim, Y.J. Isolation and characterization of a phytase with improved properties from Citrobacter braakii (2003), Biotechnol. Lett., 25, 1231-1234.
[Vohra 2003] Vohra, A.; Satyanarayana, T. Phytases: microbial sources, production, purification, and potential biotechnological applications (2003), Crit. Rev. Biotechnol., 23, 29-60.
[Cho 2003] Cho, J.S.; Lee, C.W.; Kang, S.H.; Lee, J.C.; Bok, J.D.; Moon, Y.S.; Lee, H.G.; Kim, S.C.; Choi, Y.J. Purification and characterization of a phytase from Pseudomonas syringae MOK1 (2003), Curr. Microbiol., 47, 290-294.
[Tomschy 2000a] Tomschy, A.; Wyss, M.; Kostrewa, D.; Vogel, K.; Tessier, M.; Hofer, S.; Burgin, H.; Kronenberger, A.; Remy, R.; van Loon, A.P.; Pasamontes, L. Active site residue 297 of Aspergillus niger phytase critically affects the catalytic properties (2000), FEBS Lett., 472, 169-172.
[Tseng 2000] Tseng, Y.H.; Fang, T.J.; Tseng, S.M. Isolation and characterization of a novel phytase from Penicillium simplicissimum (2000), FEMS Microbiol. Rev., 45, 121-127.
[Greiner 2002] Greiner, R. Purification and characterization of three phytases from germinated lupine seeds (Lupinus albus var. amiga) (2002), J. Agric. Food Chem., 50, 6858-6864.
[Casey 2004] Casey, A.; Walsh, G. Identification and characterization of a phytase of potential commercial interest (2004), J. Biotechnol., 110, 313-322.
[Jermutus 2001] Jermutus, L.; Tessier, M.; Pasamontes, L.; van Loon, A.P.; Lehmann, M. Structure-based chimeric enzymes as an alternative to directed enzyme evolution: phytase as a test case (2001), J. Biotechnol., 85, 15-24.
[Choi 2001] Choi, Y.M.; Suh, H.J.; Kim, J.M. Purification and properties of extracellular phytase from Bacillus sp. KHU-10 (2001), J. Protein Chem., 20, 287-292.
[Andriotis 2003] Andriotis, V.M.; Ross, J.D. Isolation and characterisation of phytase from dormant Corylus avellana seeds (2003), Phytochemistry, 64, 689-699.
[Hegeman 2001] Hegeman, C.E.; Grabau, E.A. A novel phytase with sequence similarity to purple acid phosphatases is expressed in cotyledons of germinating soybean seedlings (2001), Plant Physiol., 126, 1598-1608.
[Xiong 2006] Xiong, A.S.; Yao, Q.H.; Peng, R.H.; Zhang, Z.; Xu, F.; Liu, J.G.; Han, P.L.; Chen, J.M. High level expression of a synthetic gene encoding Peniophora lycii phytase in methylotrophic yeast Pichia pastoris (2006), Appl. Microbiol. Biotechnol., 72, 1039-1047.
[Sung 2005] Sung, H.G.; Shin, H.T.; Ha, J.K.; Lai, H.L.; Cheng, K.J.; Lee, J.H. Effect of germination temperature on characteristics of phytase production from barley (2005), Bioresour. Technol., 96, 1297-1303.
[Lee 2005] Lee, S.; Kim, T.; Stahl, C.H.; Lei, X.G. Expression of Escherichia coli AppA2 phytase in four yeast systems (2005), Biotechnol. Lett., 27, 327-334.
[Leenhardt 2005] Leenhardt, F.; Levrat-Verny, M.A.; Chanliaud, E.; Remesy, C. Moderate decrease of pH by sourdough fermentation is sufficient to reduce phytate content of whole wheat flour through endogenous phytase activity (2005), J. Agric. Food Chem., 53, 98-102.
[Vats 2005] Vats, P.; Banerjee, U.C. Biochemical characterisation of extracellular phytase (myo-inositol hexakisphosphate phosphohydrolase) from a hyper-producing strain of Aspergillus niger van Teighem (2005), J. Ind. Microbiol. Biotechnol., 32, 141-147.
[Kim 2006] Kim, T.; Mullaney, E.J.; Porres, J.M.; Roneker, K.R.; Crowe, S.; Rice, S.; Ko, T.; Ullah, A.H.; Daly, C.B.; Welch, R.; Lei, X.G. Shifting the pH profile of Aspergillus niger PhyA phytase to match the stomach pH enhances its effectiveness as an animal feed additive (2006), Appl. Environ. Microbiol., 72, 4397-4403.
[Weaver 2007] Weaver, J.D.; Mullaney, E.J.; Lei, X.G. Altering the substrate specificity site of Aspergillus niger PhyB shifts the pH optimum to pH 3.2 (2007), Appl. Microbiol. Biotechnol., 76, 117-122.
[Huang 2006] Huang, H.; Luo, H.; Yang, P.; Meng, K.; Wang, Y.; Yuan, T.; Bai, Y.; Yao, B. A novel phytase with preferable characteristics from Yersinia intermedia (2006), Biochem. Biophys. Res. Commun., 350, 884-889.
[Elkhalil 2007] Elkhalil, E.A.; Maenner, K.; Borriss, R.; Simon, O. In vitro and in vivo characteristics of bacterial phytases and their efficacy in broiler chickens (2007), Br. Poult. Sci., 48, 64-70.
[Luo 2007] Luo, H.; Huang, H.; Yang, P.; Wang, Y.; Yuan, T.; Wu, N.; Yao, B.; Fan, Y. A novel phytase appA from Citrobacter amalonaticus CGMCC 1696: gene cloning and overexpression in Pichia pastoris (2007), Curr. Microbiol., 55, 185-192.
[Oh 2007] Oh, N.; Lee, B.H. Phytase properties from Bifidobacterium animalis (2007), Food Sci. Biotechnol., 16, 580-583.
[Bohn 2007] Bohn, L.; Josefsen, L.; Meyer, A.S.; Rasmussen, S.K. Quantitative analysis of phytate globoids isolated from wheat bran and characterization of their sequential dephosphorylation by wheat phytase (2007), J. Agric. Food Chem., 55, 7547-7552.
[Dionisio 2007] Dionisio, G.; Holm, P.B.; Brinch-Pedersen, H. Wheat (Triticum aestivum L.) and barley (Hordeum vulgare L.) multiple inositol polyphosphate phosphatases (MINPPs) are phytases expressed during grain filling and germination (2007), Plant Biotechnol. J., 5, 325-338.
[Ragon 2008] Ragon, M.; Neugnot-Roux, V.; Chemardin, P.; Moulin, G.; Boze, H. Molecular gene cloning and overexpression of the phytase from Debaryomyces castellii CBS 2923 (2008), Protein Expr. Purif., 58, 275-283.
[Li 2008] Li, X.; Chi, Z.; Liu, Z.; Yan, K.; Li, H. Phytase production by a marine yeast Kodamea ohmeri BG3 (2008), Appl. Biochem. Biotechnol., 149, 183-193.
[Fu 2008] Fu, S.; Sun, J.; Qian, L.; Li, Z. Bacillus phytases: present scenario and future perspectives (2008), Appl. Biochem. Biotechnol., 151, 1-8.
[Huang 2009] Huang, H.; Shi, P.; Wang, Y.; Luo, H.; Shao, N.; Wang, G.; Yang, P.; Yao, B. Gene diversity of beta-propeller phytase in the intestinal contents of grass carp insight into the major phosphorus release from phytate in nature (2009), Appl. Environ. Microbiol., 75, 1508-1516.
[Kim 2008] Kim, M.S.; Weaver, J.D.; Lei, X.G. Assembly of mutations for improving thermostability of Escherichia coli AppA2 phytase (2008), Appl. Microbiol. Biotechnol., 79, 751-758.
[Huang 2008] Huang, H.; Luo, H.; Wang, Y.; Fu, D.; Shao, N.; Wang, G.; Yang, P.; Yao, B. A novel phytase from Yersinia rohdei with high phytate hydrolysis activity under low pH and strong pepsin conditions (2008), Appl. Microbiol. Biotechnol., 80, 417-426.
[Promdonkoy 2009] Promdonkoy, P.; Tang, K.; Sornlake, W.; Harnpicharnchai, P.; Kobayashi, R.S.; Ruanglek, V.; Upathanpreecha, T.; Vesaratchavest, M.; Eurwilaichitr, L.; Tanapongpipat, S. Expression and characterization of Aspergillus thermostable phytases in Pichia pastoris (2009), FEMS Microbiol. Lett., 290, 18-24.
[Shedova 2008] Shedova, E.; Lipasova, V.; Velikodvorskaya, G.; Ovadis, M.; Chernin, L.; Khmel, I. Phytase activity and its regulation in a rhizospheric strain of Serratia plymuthica (2008), Folia Microbiol. (Praha), 53, 110-114.
[Pavlova 2008] Pavlova, K.; Gargova, S.; Hristozova, T.; Tankova, Z. Phytase from antarctic yeast strain Cryptococcus laurentii AL27 (2008), Folia Microbiol. (Praha), 53, 29-34.
[Oomah 2008] Oomah, B.D.; Blanchard, C.; Balasubramanian, P. Phytic acid, phytase, minerals, and antioxidant activity in Canadian dry bean (Phaseolus vulgaris L.) cultivars (2008), J. Agric. Food Chem., 56, 11312-11319.
[Ullah 2008a] Ullah, A.H.; Sethumadhavan, K.; Mullaney, E.J. Salt effect on the pH profile and kinetic parameters of microbial phytases (2008), J. Agric. Food Chem., 56, 3398-3402.
[Ullah 2008b] Ullah, A.H.; Sethumadhavan, K.; Mullaney, E.J. Unfolding and refolding of Aspergillus niger PhyB phytase: role of disulfide bridges (2008), J. Agric. Food Chem., 56, 8179-8183.
[Rao 2008] Rao, D.E.; Rao, K.V.; Reddy, V.D. Cloning and expression of Bacillus phytase gene (phy) in Escherichia coli and recovery of active enzyme from the inclusion bodies (2008), J. Appl. Microbiol., 105, 1128-1137.
[Singh 2008] Singh, B.; Satyanarayana, T. Phytase production by Sporotrichum thermophile in a cost-effective cane molasses medium in submerged fermentation and its application in bread (2008), J. Appl. Microbiol., 105, 1858-1865.
[Correia 2008] Correia, I.; Aksu, S.; Adao, P.; Pessoa, J.C.; Sheldon, R.A.; Arends, I.W. Vanadate substituted phytase: Immobilization, structural characterization and performance for sulfoxidations (2008), J. Inorg. Biochem., 102, 318-329.
[Shao 2008] Shao, N.; Huang, H.; Meng, K.; Luo, H.; Wang, Y.; Yang, P.; Yao, B. Cloning, expression, and characterization of a new phytase from the phytopathogenic bacterium Pectobacterium wasabiae DSMZ 18074 (2008), J. Microbiol. Biotechnol., 18, 1221-1226.
[Farhat 2008] Farhat, A.; Chouayekh, H.; Ben Farhat, M.; Bouchaala, K.; Bejar, S. Gene cloning and characterization of a thermostable phytase from Bacillus subtilis US417 and assessment of its potential as a feed additive in comparison with a commercial enzyme (2008), Mol. Biotechnol., 40, 127-135.
[Watanabe 2009] Watanabe, T.; Ikeda, H.; Masaki, K.; Fujii, T.; Iefuji, H. Cloning and characterization of a novel phytase from wastewater treatment yeast Hansenula fabianii J640 and expression in Pichia pastoris (2009), J. Biosci. Bioeng., 108, 225-230.
[Fu 2011] Fu, D.; Li, Z.; Huang, H.; Yuan, T.; Shi, P.; Luo, H.; Meng, K.; Yang, P.; Yao, B. Catalytic efficiency of HAP phytases is determined by a key residue in close proximity to the active site (2011), Appl. Microbiol. Biotechnol., 90, 1295-1302.
[Dionisio 2011] Dionisio, G.; Madsen, C.; Holm, P.; Welinder, K.; Jorgensen, M.; Stoger, E.; Arcalis, E.; Brinch-Pedersen, H. Cloning and characterization of purple acid phosphatase phytases from wheat, barley, maize, and rice (2011), Plant Physiol., 156, 1087-1100.
[Ariza 2013] Ariza, A.; Moroz, O.V.; Blagova, E.V.; Turkenburg, J.P.; Waterman, J.; Roberts, S.M.; Vind, J.; Sj?holm, C.; Lassen, S.F.; De Maria, L.; Glitsoe, V.; Skov, L.K.; Wilson, K.S. Degradation of phytate by the 6-phytase from Hafnia alvei: a combined structural and solution study (2013), PLoS ONE, 8, e65062.
[Chanderman 2016] Chanderman, A.; Puri, A.; Permaul, K.; Singh, S. Production, characteristics and applications of phytase from a rhizosphere isolated Enterobacter sp. ACSS (2016), Bioprocess Biosyst. Eng., 39, 1577-1587 .
[Pal Roy 2017] Pal Roy, M.; Datta, S.; Ghosh, S. A novel extracellular low-temperature active phytase from Bacillus aryabhattai RS1 with potential application in plant growth (2017), Biotechnol. Prog., 33, 633-641 .
[Garcia-Mantrana 2016] Garcia-Mantrana, I.; Yebra, M.J.; Haros, M.; Monedero, V. Expression of bifidobacterial phytases in Lactobacillus casei and their application in a food model of whole-grain sourdough bread (2016), Int. J. Food Microbiol., 216, 18-24 .
[Cizeikiene 2015] Cizeikiene, D.; Juodeikiene, G.; Bartkiene, E.; Damasius, J.; Paskevicius, A. Phytase activity of lactic acid bacteria and their impact on the solubility of minerals from wholemeal wheat bread (2015), Int. J. Food Sci. Nutr., 66, 736-742 .
[Yu 2015] Yu, P.; Wang, X.T.; Liu, J.W. Purification and characterization of a novel cold-adapted phytase from Rhodotorula mucilaginosa strain JMUY14 isolated from Antarctic (2015), J. Basic Microbiol., 55, 1029-1039 .
[Kim 2015] Kim, B.H.; Lee, J.Y.; Lee, P.C. Purification, sequencing and evaluation of a divergent phytase from Penicillium oxalicum KCTC6440 (2015), J. Gen. Appl. Microbiol., 61, 117-123 .
[Graminho 2015] Graminho, E.R.; Takaya, N.; Nakamura, A.; Hoshino, T. Purification, biochemical characterization, and genetic cloning of the phytase produced by Burkholderia sp. strain a13 (2015), J. Gen. Appl. Microbiol., 61, 15-23 .
[Tan 2015] Tan, H.; Wu, X.; Xie, L.; Huang, Z.; Gan, B.; Peng, W. Cloning, overexpression, and characterization of a metagenome-derived phytase with optimal activity at low pH (2015), J. Microbiol. Biotechnol., 25, 930-935 .
[Tan 2016] Tan, H.; Miao, R.; Liu, T.; Cao, X.; Wu, X.; Xie, L.; Huang, Z.; Peng, W.; Gan, B. Enhancing the thermal resistance of a novel acidobacteria-derived phytase by engineering of disulfide bridges (2016), J. Microbiol. Biotechnol., 26, 1717-1722 .
[Mootapally 2016] Mootapally, C.; Nathani, N.; Patel, A.; Jakhesara, S.; Joshi, C. Mining of ruminant microbial phytase (RPHY1) from metagenomic data of Mehsani buffalo breed identification, gene cloning, and characterization (2016), J. Mol. Microbiol. Biotechnol., 26, 252-260 .
[Ribeiro Correa 2015] Ribeiro Correa, T.; de Queiroz, M.; de Araujo, E. Cloning, recombinant expression and characterization of a new phytase from Penicillium chrysogenum (2015), Microbiol. Res., 170, 205-212 .
[Fakhravar 2018] Fakhravar, A.; Hesampour, A. Rational design-based engineering of a thermostable phytase by site-directed mutagenesis (2018), Mol. Biol. Rep., 45, 2053-2061 .
[Demir 2018] Demir, Y.; Dikbas, N.; Beydemir, S. Purification and biochemical characterization of phytase enzyme from Lactobacillus coryniformis (MH121153) (2018), Mol. Biotechnol., 60, 783-790 .
[Holme 2017] Holme, I.; Dionisio, G.; Madsen, C.; Brinch-Pedersen, H. Barley HvPAPhy_a as transgene provides high and stable phytase activities in mature barley straw and in grains (2017), Plant Biotechnol. J., 15, 415-422 .
[Pal Roy 2016] Pal Roy, M.; Mazumdar, D.; Dutta, S.; Saha, S.P.; Ghosh, S. Cloning and expression of phytase appA gene from Shigella sp. CD2 in Pichia pastoris and comparison of properties with recombinant enzyme expressed in E. coli (2016), PLoS ONE, 11, e0145745 .
[Lee 2015] Lee, S.; Cho, J.; Bok, J.; Kang, S.; Choi, Y.; Lee, P. Characterization, gene cloning, and sequencing of a fungal phytase, PhyA, from Penicillium oxalicum PJ3 (2015), Prep. Biochem. Biotechnol., 45, 336-347 .
[Niu 2017] Niu, C.; Yang, P.; Luo, H.; Huang, H.; Wang, Y.; Yao, B. Engineering the residual side chains of HAP phytases to improve their pepsin resistance and catalytic efficiency (2017), Sci. Rep., 7, 42133 .